Reaction: Phosphatidate(2-) + L-serine = Phosphatidylserine + H2O
Not balanced or not checked.
Compounds:
- Phosphatidate(2-) (MNXM162299; biggM:pa_cho)
- L-serine (MNXM737787; chebi:33384), C3H7NO3, charge 0, SMILES [NH3+][C@@H](CO)C(=O)[O-]
- Phosphatidylserine (MNXM732666; biggM:ps_cho), C8H11NO10P*2, charge -1, SMILES [*]C(=O)OCC(COP(=O)([O-])OC[C@H](N)C(=O)O)OC([*])=O
- H2O (WATER; mnx:WATER), H2O, charge 0, SMILES [H]O[H]

The same reaction in each source database:
- BiGG: H+ + L-Serine + Phosphatidate(2-) = H2O H2O + Phosphatidylserine
- BiGG: H+ + Phosphatidate(2-) + L-Serine = H2O H2O + Phosphatidylserine

Names: RE3301

Source identifiers: BiGG RE3301C, BiGG RE3301G, BiGG RE3301R
MetaNetX MNXR103867
